acetyl-CoA (Saccharomyces cerevisiae): relations recorded in KEGG
The pairs below are inferred automatically from reactions and complexes. Any citations are for those, not for the pair itself.

acetyl-CoA is used to produce N-acetyl-D-glucosamine 6-phosphate [PMID 18675810].
acetyl-CoA reacts with D-Glucosamine phosphate [PMID 18675810].